Signed pathway graph from BioCarta. Organism: Homo sapiens.

BRCA1/BARD1/Ubiquitin promotes (+) degradation (process); protein ubiquitination (process)
FANCD2/ubiquitin promotes (+) protein ubiquitination (process)
BRCA1/BARD1 is a complex of BARD1, BRCA1
BRCA1/BARD1 promotes (+) protein ubiquitination (process)
DNA damage activates transcription of (+) FA complex
FA complex activates or gives rise to (+) FA complex
FA complex/FANCD2/Ubiquitin is a complex of FA complex, FANCD2/ubiquitin
FA complex/FANCD2/Ubiquitin promotes (+) DNA repair (process)
FANCD2 promotes (+) protein ubiquitination (process)

Genes (3): BARD1, BRCA1, FANCD2

Pathway: brca1 dependent ub ligase activity